coumatetralyl
Homo sapiens, Comparative Toxicogenomics Database, MeSH C004699

Coumatetralyl results in decreased activity of protein:
- VKORC1, VKORC1L1 (PMID 29581108)

Interactions in context:
- coumatetralyl inhibits the reaction [VKORC1 protein results in increased reduction of Vitamin K 1] (PMID 29581108)
- coumatetralyl inhibits the reaction [VKORC1L1 protein results in increased reduction of Vitamin K 1] (PMID 29581108)
